MNXR131666: S-methyl-5'-thioadenosine phosphorylase

Reaction: 5'-deoxyadenosine + phosphate = 5-Deoxy-D-ribose 1-phosphate + adenine
Not balanced or not checked.
EC numbers: 2.4.2.28 (S-methyl-5'-thioadenosine phosphorylase)

The same reaction in each source database:
- SABIO-RK 12998: Phosphate + 5'-Deoxyadenosine = Adenine + 5-Deoxy-D-ribose 1-phosphate
